Possible Homo sapiens genes, matched automatically to the figure's text: CBS, MSRA, CTH

Caption: Methionine sulfoxide and methionine sulfoxide reductase (MSR) redox cycle. Methionine oxidation by RS generates methionine sulfoxide (MetSO), which can be further hyperoxidized to MetSO2. MSRs share similar catalytic mechanism involving the initial formation of PSOH or protein selenocysteine sulfenic acid (PSeOH) (MSRB1) on the catalytic cysteine or selenocysteine, with consequent methionine release (). In MSRA and MSRB1 the catalytic PSOH or PSeOH subsequently forms an intradisulfide bond with the resolving cysteine, which is ultimately reduced by TRX. In MSRA, a third cysteine mediates a thiol-exchange reaction to transfer the disulfide bond to the protein surface prior to its reduction by TRX (). In contrast, MSRB2 and MSRB3 have only one cysteine, which is reduced directly by TRX. Because MSRA reduces both free and protein-based Met-S-SO, its protective effects can be associated to enhanced GSH synthesis through the transsulfuration pathway (). In the transsulfuration pathway methionine is converted to S-adenosylmethionine (SAM) in an ATP-dependent reaction catalyzed by methionine adenosyltransferase (MAT). Subsequently, S-adenosylhomocysteine (SAH) is generated via methyltransferase (MTF) activity. SAH is hydrolyzed by SAH hydrolase (SAHH) to adenosine and homocysteine. Homocysteine is conjugated with serine to provide cystathionine by the action of cystathionine beta synthase (CBS). Finally, cystathionine-γ-lyase (CTH, or γ-cystathionase) catalyses the conversion of cystathionine to cysteine.
Paper: Thiol-Redox Signaling, Dopaminergic Cell Death, and Parkinson's Disease. Aracely Garcia-Garcia, et al. Antioxid Redox Signal. 2012 Dec 15;17(12):1764-1784. PMC3474187, F9
Pathway figure: Methionine sulfoxide and methionine sulfoxide reductase (MSR) redox cycle
